MNXR99277: Beta oxidation of fatty acid

Reaction: NADH (MNXM10) + acetyl-CoA (MNXM1104266) + C10:1 fatty acyl-coa, derived from C18:2 (MNXM164609) = C12:2 fatty acyl-coa, derived from C18:2 (MNXM164612) + CoA (MNXM727276) + NAD(+) (MNXM8) + H2O (WATER)
Not balanced or not checked.

The same reaction in each source database:
- BiGG FAOXC122_3E_6Em (Beta oxidation of fatty acid): Acetyl-CoA + H+ + Nicotinamide adenine dinucleotide - reduced + C10:1 fatty acyl-coa, derived from C18:2 = Coenzyme A + H2O H2O + Nicotinamide adenine dinucleotide + C12:2 fatty acyl-coa, derived from C18:2
